Pathway figure: GSK 3B regulates the key signaling proteins of the Wnt pathway
Paper: Glycogen synthase kinase 3β in tumorigenesis and oncotherapy. Rui He, et al. Oncol Rep. 2020 Dec;44(6):2373-2385. PMC7610307, F3
Automatic matches of the figure's words to Homo sapiens gene names (unchecked): GSK3B, APC, CTNNB1, CCND1, LRP6, LRP5

Caption: GSK 3β regulates the key signaling proteins of the Wnt pathway. In the presence of Wnt, β-catenin is stabilized and can induce gene transcription. Wnt binds with its co-receptors Frizzled and LRP5/LRP6. Axin and APC interact with phosphorylated GSK 3β at Tyr216, which leads to β-catenin stabilization and cytosol accumulation. Subsequently, β-catenin is transferred into the nucleus where it activates the transcription of related genes by forming a complex with transcription factors as TCF/LEF. Then, TCF/LEF upregulates the proto-oncogenes (c-Myc and cyclin D1) and cell invasion/migration-related genes (MMP-7 and Cdc37). GSK 3β, glycogen synthase kinase 3β; APC, adenomatous polyposis coli; TCF, T-cell factor; LEF, lymphocyte enhancer factor; MMP-7, matrix metalloproteinase-7.
